Col6a1, Vwa1 mouse PMID:23300779
GO-CAM causal activity model. Organism: Mus musculus.
Gene products: Col6a1, Vwa1

Activities:
1. activity of Col6a1 [direct assay: PMID 23300779]
   occurs in: articular chondrocyte [PMID 23300779]
2. activity of Vwa1 [direct assay: PMID 23300779]
   occurs in: articular chondrocyte [PMID 23300779]
3. activity of Col6a1 [direct assay: PMID 23300779]
   occurs in: extracellular matrix [PMID 23300779]
4. activity of Vwa1 [direct assay: PMID 23300779]
   occurs in: extracellular matrix [PMID 23300779]
5. activity of Col6a1 [direct assay: PMID 23300779]
   is causally upstream of or within protein tetramerization [direct assay: PMID 23300779]
6. activity of Vwa1 [direct assay: PMID 23300779]
   is causally upstream of or within protein homooligomerization [direct assay: PMID 23300779]
7. protein binding, enabled by Col6a1 [physical interaction: PMID 23300779]
8. protein binding, enabled by Vwa1 [physical interaction: PMID 23300779]
9. protein homodimerization activity, enabled by Vwa1 [direct assay: PMID 23300779]
10. microfibril binding, enabled by Vwa1 [direct assay: PMID 23300779]